Compound: Kaempferol 3-sophorotrioside
KEGG compound C12635
Also called: Kaempferol 3-O-beta-D-glucosyl-(1->2)-beta-D-glucosyl-(1->2)-beta-D-glucoside

Properties
- Formula: C33H40O21
- Exact mass: 772.2062
- Mol weight: 772.66

Reactions
- Kaempferol 3-O-beta-D-glucosyl-(1->2)-beta-D-glucoside + UDP-glucose <=> Kaempferol 3-sophorotrioside + UDP (R06805, EC 2.4.1.240)
- Kaempferol 3-sophorotrioside + p-Coumaroyl-CoA <=> Kaempferol 3-O-[6-(4-coumaroyl)-beta-D-glucosyl-(1->2)-beta-D-glucosyl-(1->2)-beta-D-glucoside] + CoA (R06806, EC 2.3.1.173)

Pathways
- Flavone and flavonol biosynthesis (map00944)
- Biosynthesis of secondary metabolites (map01110)

Classification
- Lipids > PK  Polyketides > PK12 Flavonoids > PK1211 Flavones and Flavonols
- Phytochemical compounds > Flavonoids > Flavonoids > Flavonols

Cross-references
- CAS: 80714-53-0
- PubChem: 583025
- LIPIDMAPS: LMPK12111744
- KNApSAcK: C00005208
- NIKKAJI: J678.245K
